MAPK and PI3K Signaling: at the Crossroads of Neural Crest Development
MAPK and PI3K Signaling: at the Crossroads of Neural Crest Development. Colin J Dinsmore, et al. Dev Biol. 2018 Dec 1;444(Suppl 1):S79-S97. PMC6092260, F2

A generic RTK is shown at center in an activated state. Signaling proteins that activate the MAPK pathways (e.g. GRB2-SOS) and PI3K pathway (e.g. p85α) can be recruited directly to the RTK or via signaling effectors that act as intermediates (e.g. FRS2/3, SHB/SHC, CRK/CRKL, SHP2, GRB7/10/14, IRS1/2, etc.). Many of these proteins can recruit one another and receptor activation thereby creates multimeric signaling complexes. The exact composition of effectors and activated pathways will depend on the RTK, ligand, and cell type involved. MAPK signaling regulates cytoplasmic targets such as MAPKAPs, cytoskeletal proteins, and apoptosis/survival proteins, and nuclear targets, mainly transcription factors. Some MAPKAPS will translocate to the nucleus and regulate TFs, potentiating the response. PI3K activity can activate Rho-family GTPases that regulate the cytoskeleton and cytoskeleton-regulated TFs (e.g. MKL1/2), and activate AKT signaling, which in turn regulates p53, FOXO, and mTORC1 activity. MAPK and PI3K can regulate each other and some of this crosstalk is shown (e.g. AKT inhibition of RAF). MAPK and PI3K can also be activated by other receptors or cellular stress and these sources are shown in a lighter tone. Last, RTKs can activate additional signaling pathways not covered in this review (PLCγ, PKC, Src Family Kinases, and STATs). While many of these pathways can interact with MAPK and PI3K pathways, they are omitted for clarity. Effectors and pathways more associated with MAPK signaling are shown in blue tones and green tones, while those more tightly associated with PI3K signaling are shown in red and orange themes, though the high degree of interconnectedness makes such distinctions somewhat contrived.

Possible Homo sapiens genes, matched automatically to the figure's text: FRS3, FRS2, GRB2, GAB1, GAB2, IRS1, IRS2, GRB7, GRB14, GRB10, SHB, CRKL, CRK, RHO, CDC42, MAP2, BAX, BCL2, MYC, FOS, PDK1
